Organism: Escherichia coli K-12 MG1655
Source: sRNATarBase 3

Repressed targets (1):
- ldrB, small toxic polypeptide LdrB: mRNA target

Small RNA: rdlB
Regulator gene: ncRNA
